MNXR149688: R06791

Reaction: 3-hydroxyphenylacetate = phenyl acetate
Not balanced or not checked.

The same reaction in each source database:
- ModelSEED rxn04606 (R06791): PACT = 3-Hydroxyphenylacetate
